DDT
Alligator mississippiensis, Comparative Toxicogenomics Database, MeSH D003634

Interactions in context:
- DDT inhibits the reaction [Estradiol binds to ESR1 protein] (PMID 9118873)
